NRGN (Homo sapiens): relations recorded in PhosphoSitePlus

NRGN has its phosphorylation controlled by PRKCA [PMID 8424932, 17505539, 21406692, 25303525, 27251275].